OptFlux repository model iTT548: Anaplerotic Reactions
Organism: an organism that the file does not name
2 reactions and 2 genes.

1. diphosphate phosphohydrolase, EC 3.6.1.1
   Diphosphate + Water → 2 Orthophosphate + Hydron  (cytoplasm)
   Genes: TTC1600

2. malate dehydrogenase, EC 1.1.1.40
   Nicotinamide adenine dinucleotide phosphate (NADP) + L-Malate → Pyruvate + Carbon dioxide + Reduced nicotinamide adenine dinucleotide phosphate (NADPH)  (cytoplasm)
   Genes: TTC0144

Genes: TTC1600, TTC0144